hvcn1 (ZFIN:ZDB-GENE-040718-36)
GO-CAM causal activity model. Organism: Danio rerio.

Annotated activities:
- hvcn1 acts causally upstream of or within proton transmembrane transport [PMID 28774948]
- hvcn1 acts causally upstream of or within response to zinc ion [PMID 28774948]
- hvcn1 has voltage-gated proton channel activity [PMID 28774948]
- hvcn1 has zinc ion binding [PMID 28774948]
Other statements:
- hvcn1 (located in plasma membrane) [PMID 28774948]